1,3-dinitropyrene
Danio rerio, Comparative Toxicogenomics Database, MeSH C037413

1,3-dinitropyrene results in increased expression of mRNA:
- cyp1a, myl6, nppb (PMID 28186253)

1,3-dinitropyrene results in increased expression of protein:
- cyp1a (PMID 29094189)

Effects on cell and tissue processes:
- [1,3-dinitropyrene affects larval development] which affects axis specification, in Body Regions (PMID 29094189)
- [1,3-dinitropyrene affects larval development] which affects brain development, in Body Regions (PMID 29094189)
- [1,3-dinitropyrene affects larval development] which affects caudal fin development, in Body Regions (PMID 29094189)
- 1,3-dinitropyrene affects chemosensory behavior, in Embryo, Nonmammalian (PMID 29094189)
- [1,3-dinitropyrene affects larval behavior] which affects chemosensory behavior (PMID 29094189)
- 1,3-dinitropyrene affects embryo development, in Embryo, Nonmammalian (PMID 29094189)
- [1,3-dinitropyrene affects larval development] which affects eye development, in Body Regions (PMID 29094189)
- 1,3-dinitropyrene affects larval behavior (PMID 29094189)
- [1,3-dinitropyrene affects larval behavior] which affects optomotor response (PMID 29094189)
- 1,3-dinitropyrene affects larval development, in Yolk Sac (PMID 29094189)
- 1,3-dinitropyrene affects larval development, in Jaw (PMID 29094189)
- 1,3-dinitropyrene affects larval development, in Body Regions (PMID 29094189)
- [1,3-dinitropyrene affects larval development] which affects otolith development, in Body Regions (PMID 29094189)
- [1,3-dinitropyrene affects larval development] which affects pectoral fin development, in Body Regions (PMID 29094189)
- [1,3-dinitropyrene affects larval development] which affects pericardium development, in Body Regions (PMID 29094189)
- [1,3-dinitropyrene affects larval development] which affects somite development, in Body Regions (PMID 29094189)
- [1,3-dinitropyrene affects larval development] which affects thigmotaxis, in Body Regions (PMID 29094189)
- 1,3-dinitropyrene affects optomotor response, in Embryo, Nonmammalian (PMID 29094189)
- 1,3-dinitropyrene affects regulation of embryonic development, in Embryo, Nonmammalian (PMID 28186253)
